A compound

Properties:
- Formula: C41H66N7O17P3S
- Exact mass: 1053.3449
- Mol weight: 1053.99

Reactions:
- this compound + 2 Ferrocytochrome b5 + Oxygen + 2 H+ <=> (5Z,8Z,11Z,14Z,17Z)-Icosapentaenoyl-CoA + 2 Ferricytochrome b5 + 2 H2O (R11060, EC 1.14.19.44)
- (11Z,14Z,17Z)-Icosatrienoyl-CoA + 2 Ferrocytochrome b5 + Oxygen + 2 H+ <=> this compound + 2 Ferricytochrome b5 + 2 H2O (R12170, EC 1.14.19.3)

Pathways:
- Biosynthesis of unsaturated fatty acids (map01040)
- Fatty acid metabolism (map01212)

Classification:
- Lipids > FA  Fatty acyls > FA07 Fatty esters > FA0705 Fatty acyl CoAs

This compound is (8Z,11Z,14Z,17Z)-Icosatetraenoyl-CoA.
KEGG compound C16164
Also called: (8Z,11Z,14Z,17Z)-Icosa-8,11,14,17-tetraenoyl-CoA

Cross-references:
- PubChem: 47205474
- J-GLOBAL: J2.798.476B
